GINsim logical model, repository pritampanda15/lncRNA-GAS5: defaultID


Species
- DNA_damage: levels 0-1. DNA_damage is an input node marked with an auto-regulation.
- ATM: levels 0-1
- p38MAPK: levels 0-1
- GAS5: levels 0-1
- Mdm2: levels 0-1
- p53: levels 0-1
- p53_A: levels 0-1
- p53_K: levels 0-1
- p53INP1: levels 0-1
- miR_34c: levels 0-1
- E2F1: levels 0-1
- p21: levels 0-1
- RB1: levels 0-1
- Wip1: levels 0-1
- HDAC1: levels 0-1
- Myc: levels 0-1
- Sirt1: levels 0-1
- Cdc25: levels 0-1
- CdkCyclinD: levels 0-1
- CdkCyclinE: levels 0-1
- Bcl2: levels 0-1
- BAX: levels 0-1
- Caspase: levels 0-1
- PROLIFERATION: levels 0-1
- CYCLE_ARREST: levels 0-1
- APOPTOSIS: levels 0-1

Logical rules
- DNA_damage: level 1 if active inputs are exactly {DNA_damage}; otherwise 0
   inputs: DNA_damage (activates)
- ATM: level 1 if active inputs are exactly {DNA_damage}; level 1 if active inputs are exactly {DNA_damage, HDAC1}; level 1 if active inputs are exactly {DNA_damage, Wip1}; otherwise 0
   inputs: DNA_damage (activates), Wip1 (inhibits), HDAC1 (inhibits)
- p38MAPK: level 1 if active inputs are exactly {ATM}; otherwise 0
   inputs: ATM (activates)
- GAS5: level 1 if active inputs are exactly {DNA_damage}; otherwise 0
   inputs: DNA_damage (activates)
- Mdm2: level 1 if active inputs are exactly {}; level 1 if active inputs are exactly {p53}; level 1 if active inputs are exactly {p53, Wip1}; otherwise 0
   inputs: ATM (inhibits), p53 (activates), miR_34c (inhibits), RB1 (inhibits), Wip1 (inhibits)
- p53: level 1 if active inputs are exactly {p38MAPK, GAS5}; level 1 if active inputs are exactly {ATM, p38MAPK}; level 1 if active inputs are exactly {ATM, p38MAPK, GAS5}; otherwise 0
   inputs: ATM (activates), p38MAPK (activates), GAS5 (activates), Mdm2 (inhibits)
- p53_A: level 1 if active inputs are exactly {}; level 1 if active inputs are exactly {p53}; level 1 if active inputs are exactly {p53, p53INP1}; otherwise 0
   inputs: p53 (activates), p53_K (inhibits), p53INP1 (inhibits), Sirt1 (inhibits)
- p53_K: level 1 if active inputs are exactly {p53}; level 1 if active inputs are exactly {p53, Sirt1}; level 1 if active inputs are exactly {p53, Wip1}; otherwise 0
   inputs: p53 (activates), p53_A (inhibits), Wip1 (inhibits), Sirt1 (inhibits)
- p53INP1: level 1 if active inputs are exactly {p53_K}; level 1 if active inputs are exactly {p53_A}; level 1 if active inputs are exactly {p53_A, p53_K}; otherwise 0
   inputs: p53_A (activates), p53_K (activates)
- miR_34c: level 1 if active inputs are exactly {p38MAPK}; level 1 if active inputs are exactly {ATM}; level 1 if active inputs are exactly {ATM, p38MAPK}; otherwise 0
   inputs: ATM (activates), p38MAPK (activates), E2F1 (inhibits)
- E2F1: level 1 if active inputs are exactly {}; level 1 if active inputs are exactly {Cdc25}; level 1 if active inputs are exactly {RB1}; level 1 if active inputs are exactly {RB1, Cdc25}; level 1 if active inputs are exactly {GAS5, Cdc25}; otherwise 0
   inputs: GAS5 (inhibits), RB1 (inhibits), Cdc25 (activates)
- p21: level 1 if active inputs are exactly {p53_A}; level 1 if active inputs are exactly {p53_A, Caspase}; level 1 if active inputs are exactly {p53_A, Myc}; level 1 if active inputs are exactly {p53_A, Myc, Caspase}; level 1 if active inputs are exactly {p53_A, HDAC1}; level 1 if active inputs are exactly {p53_A, HDAC1, Caspase}; level 1 if active inputs are exactly {p53_A, HDAC1, Myc}; level 1 if active inputs are exactly {p53_A, HDAC1, Myc, Caspase}; level 1 if active inputs are exactly {p38MAPK}; level 1 if active inputs are exactly {p38MAPK, Myc}; level 1 if active inputs are exactly {p38MAPK, HDAC1}; level 1 if active inputs are exactly {p38MAPK, p53_A}; level 1 if active inputs are exactly {p38MAPK, p53_A, Caspase}; level 1 if active inputs are exactly {p38MAPK, p53_A, Myc}; level 1 if active inputs are exactly {p38MAPK, p53_A, Myc, Caspase}; level 1 if active inputs are exactly {p38MAPK, p53_A, HDAC1}; level 1 if active inputs are exactly {p38MAPK, p53_A, HDAC1, Caspase}; level 1 if active inputs are exactly {p38MAPK, p53_A, HDAC1, Myc}; level 1 if active inputs are exactly {p38MAPK, p53_A, HDAC1, Myc, Caspase}; otherwise 0
   inputs: p38MAPK (activates), p53_A (activates), HDAC1 (inhibits), Myc (inhibits), Caspase (inhibits)
- RB1: level 1 if active inputs are exactly {}; otherwise 0
   inputs: Sirt1 (inhibits), Cdc25 (inhibits), CdkCyclinD (inhibits), CdkCyclinE (inhibits)
- Wip1: level 1 if active inputs are exactly {p53_A}; otherwise 0
   inputs: p53_A (activates)
- HDAC1: level 1 if active inputs are exactly {}; level 1 if active inputs are exactly {Sirt1}; level 1 if active inputs are exactly {miR_34c}; level 1 if active inputs are exactly {miR_34c, Sirt1}; level 1 if active inputs are exactly {DNA_damage}; otherwise 0
   inputs: DNA_damage (inhibits), miR_34c (inhibits), Sirt1 (inhibits)
- Myc: level 1 if active inputs are exactly {}; level 1 if active inputs are exactly {p38MAPK}; level 1 if active inputs are exactly {p38MAPK, miR_34c}; otherwise 0
   inputs: p38MAPK (activates), miR_34c (inhibits), p21 (inhibits), RB1 (inhibits)
- Sirt1: level 1 if active inputs are exactly {E2F1}; level 1 if active inputs are exactly {E2F1, HDAC1}; level 1 if active inputs are exactly {miR_34c, E2F1}; otherwise 0
   inputs: miR_34c (inhibits), E2F1 (activates), HDAC1 (inhibits)
- Cdc25: level 1 if active inputs are exactly {}; level 1 if active inputs are exactly {Myc}; level 1 if active inputs are exactly {miR_34c}; level 1 if active inputs are exactly {miR_34c, Myc}; level 1 if active inputs are exactly {p38MAPK, Myc}; level 1 if active inputs are exactly {ATM}; level 1 if active inputs are exactly {ATM, Myc}; level 1 if active inputs are exactly {ATM, miR_34c}; level 1 if active inputs are exactly {ATM, miR_34c, Myc}; otherwise 0
   inputs: ATM (inhibits), p38MAPK (inhibits), miR_34c (inhibits), Myc (activates)
- CdkCyclinD: level 1 if active inputs are exactly {Cdc25}; level 1 if active inputs are exactly {p21, Cdc25}; level 1 if active inputs are exactly {miR_34c, Cdc25}; level 1 if active inputs are exactly {miR_34c, p21, Cdc25}; level 1 if active inputs are exactly {GAS5, Cdc25}; level 1 if active inputs are exactly {GAS5, p21, Cdc25}; level 1 if active inputs are exactly {GAS5, miR_34c, Cdc25}; otherwise 0
   inputs: GAS5 (inhibits), miR_34c (inhibits), p21 (inhibits), Cdc25 (activates)
- CdkCyclinE: level 1 if active inputs are exactly {E2F1}; otherwise 0
   inputs: miR_34c (inhibits), E2F1 (activates), p21 (inhibits)
- Bcl2: level 1 if active inputs are exactly {Cdc25}; otherwise 0
   inputs: miR_34c (inhibits), Cdc25 (activates)
- BAX: level 1 if active inputs are exactly {p53_K}; otherwise 0
   inputs: p53_K (activates), Bcl2 (inhibits)
- Caspase: level 1 if active inputs are exactly {}; level 1 if active inputs are exactly {BAX}; level 1 if active inputs are exactly {Bcl2, BAX}; level 1 if active inputs are exactly {p21, BAX}; level 1 if active inputs are exactly {p21, Bcl2, BAX}; otherwise 0
   inputs: p21 (inhibits), Bcl2 (inhibits), BAX (activates)
- PROLIFERATION: level 1 if active inputs are exactly {CdkCyclinE}; otherwise 0
   inputs: CdkCyclinE (activates)
- CYCLE_ARREST: level 1 if active inputs are exactly {p21}; otherwise 0
   inputs: p21 (activates)
- APOPTOSIS: level 1 if active inputs are exactly {Caspase}; otherwise 0
   inputs: Caspase (activates)